Pathway figure: Repair and/or tolerance of AFB1-induced DNA damage in S
Paper: Expression of a Human Cytochrome P450 in Yeast Permits Analysis of Pathways for Response to and Repair of Aflatoxin-Induced DNA Damage . Yingying Guo, et al. Mol Cell Biol. 2005 Jul;25(14):5823-5833. PMC1168797, F7
Automatic matches of the figure's words to Homo sapiens gene names (unchecked): PPIG, CYP17A1, CYP19A1, CYP20A1, CYP21A2, CYP24A1, CYP39A1, TBXAS1, CYP46A1, CYP51A1, CYP1A1, CYP1A2, CYP1B1, CYP11A1, CYP11B1, CYP11B2, CYP2A13, CYP2A6, CYP2A7, CYP2B6, CYP2C18, CYP2C19, CYP2C8, CYP2C9, CYP2D6, CYP2D7, CYP2E1, CYP2F1, CYP2J2, CYP2R1, CYP2S1, CYP2U1, CYP2W1, CYP26A1, CYP26B1, CYP26C1, CYP27A1, CYP27B1, CYP27C1, CYP3A4, CYP3A43, CYP3A5, CYP3A7, CYP4A11, CYP4A22, CYP4B1, CYP4F11, CYP4F12, CYP4F2, CYP4F22, CYP4F3, CYP4F8, CYP4V2, CYP4X1, CYP4Z1, CYP7A1, CYP7B1, CYP8B1, PTGIS, RAD9A, RAD18, RAD51, UBE2V2, SHPRH, DESI1, SLC35G1, REV3L

Caption: Repair and/or tolerance of AFB1-induced DNA damage in S. cerevisiae. Upon AFB1 adduction to DNA, genotoxic AFB1-N7-Gua DNA adducts are generated that can be converted to FAPY adducts and AP sites. In our study, Rad14-mediated NER is suggested to play an important role in excision of these DNA adducts. Furthermore, Rad51-mediated HRR may play a key role in the error-free repair of AFB1-induced DNA lesions. The error-free PRR could also be involved in tolerance of AFB1-induced DNA lesions, possibly immediate replication blockage, and would then lead to error-free repair. Cell cycle checkpoints (such as Rad9) may have a unique role in the accommodation of DNA damage and regulation of the Rev3-mediated error-prone pathway. AP endonuclease-dependent intermediates are implicated as the DNA structure responsible for AFB1-induced mutagenesis. Rad5, a component of PRR, may participate in regulating mutagenic repair. In summary, DNA lesions may be channeled between high-fidelity and mutagenic repair pathways in our system. The dashed lines indicate the hypothesized relationships.
